(GlcNAc)3 (LFuc)1 (Man)5 (Asn)1
KEGG glycan G11070

## Properties
  Mass: 1566.4 (Asn)
  Composition: (GlcNAc)3 (LFuc)1 (Man)5 (Asn)1

## Cross-references
  CCSD
  GlyTouCan: G82942ZJ
  JCGGDB: JCGG-STR002696
